# amino acid:2-oxo-acid aminotransferase
KEGG reaction R08683

## Equation
Aliphatic oxo acid + Amino acid <=> Homoamino acid + 2-Oxo acid

## Compounds
* Amino acid (C00045, C2H4NO2R)
* 2-Oxo acid (C00161, C2HO3R)
* Aliphatic oxo acid (C17265, C3H3O3R)
* Homoamino acid (C17266, C3H6NO2R)

## Substrate-product pairs
* Aliphatic oxo acid / Homoamino acid (RC00006)
* Amino acid / 2-Oxo acid (RC00025)

## Enzymes
* (EC 2.6.1.-)

## Comment
* a part of chain-elongation cycle (see R08792)
* general reaction (see R08622, R08626, R08630, R08638, R08643 and R08647)
